Potassium Citrate
Rattus norvegicus, Comparative Toxicogenomics Database, MeSH D019357

Potassium Citrate affects the expression of mRNA:
- Nefh (PMID 22954530)
